ACAD9 (Homo sapiens): relations recorded in Comparative Toxicogenomics Database
This database curates links between chemicals and genes. Its gene-to-gene pairs are inferred by rule, often only because both genes are linked to the same chemical, so the cited papers may not show a direct effect.

ACAD9 has its expression controlled by FGF2 [PMID 37664457]; INS [PMID 28628672]; PPARA [PMID 19710929].
ACAD9 is affected by 3-isobutyl-1-methyl-7H-xanthine [PMID 28628672]; 4,4'-sulfonyldiphenol [PMID 31601247]; 5-fluorouracil [PMID 34151400]; Arsenic [PMID 25304211, 32525701]; Bisphenol B [PMID 34186270]; CGP 52608 [PMID 28238834]; Copper [PMID 20971185]; FR900359 [PMID 37730182]; Resveratrol [PMID 23557933]; Vincristine [PMID 23649840]; acrylamide [PMID 32763439]; aristolochic acid A [PMID 33212167]; arsenite(3-) [PMID 23974009]; atrazine [PMID 22378314]; benzo[e]pyrene [PMID 30157460]; bisphenol A [PMID 28628672]; bisphenol F [PMID 28628672, 34186270]; cobalt dichloride [PMID 19320972]; copper(II) sulfate [PMID 19549813]; dexamethasone [PMID 28628672]; doxorubicin [PMID 29803840]; fulvestrant [PMID 31601247]; hydralazine [PMID 17183730]; indometacin [PMID 28628672]; ivermectin [PMID 32959892].
ACAD9 is affected by methapyrilene [PMID 30157460]; oleic acid [PMID 31340670]; paracetamol [PMID 29067470]; pirinixic acid [PMID 19710929]; rotenone [PMID 16565515]; sunitinib [PMID 31533062]; thapsigargin [PMID 22378314]; tunicamycin [PMID 22378314]; valproic acid [PMID 17183730, 29154799, 29501571].
ACAD9 is in a complex with RORA.